Relations of Homo sapiens RREB1 in Comparative Toxicogenomics Database, through Pathway Commons
This database curates links between chemicals and genes. Its gene-to-gene pairs are inferred by rule, often only because both genes are linked to the same chemical, so the cited papers may not show a direct effect.

RREB1 has its expression controlled by NOG [PMID 27188386].
RREB1 has its state changed by AQP7 [PMID 11972053, 32406909]; AQP9 [PMID 11972053, 19341753, 32406909]; AS3MT [PMID 28537708, 32406909]; CTSL [PMID 23968587, 32406909]; CXCL8 [PMID 25435355, 28238931]; GSTO1 [PMID 16930657, 32406909]; HSPA1A [PMID 25435355, 31730894]; PNP [PMID 12928150, 19248796, 32406909]; SLCO1B1 [PMID 16479312, 32406909].
RREB1 is affected by 17beta-estradiol [PMID 23019147, 31614463]; Arsenic [PMID 25304211]; Lactic Acid [PMID 30851411]; N-methyl-4-phenylpyridinium [PMID 24810058]; Zinc deficiency [PMID 21613827]; arsenite(3-) [PMID 32406909]; benzo[a]pyrene [PMID 25435355, 27901495]; benzo[a]pyrene diol epoxide I [PMID 19150397]; benzo[e]pyrene [PMID 30157460]; bisphenol A [PMID 31601247, 36232920]; cadmium atom [PMID 24376830]; caffeine [PMID 35688186]; cisplatin [PMID 27392435, 27594783]; coumarin [PMID 35688186]; crocidolite asbestos [PMID 17331233]; dexamethasone [PMID 16144937]; dicrotophos [PMID 28302478]; diethylstilbestrol [PMID 36621641]; dorsomorphin [PMID 27188386]; formaldehyde [PMID 20655997]; fulvestrant [PMID 31601247]; gold molecular entity [PMID 34973136]; hydrogen chloride [PMID 15046208]; leflunomide [PMID 28988120]; methapyrilene [PMID 30157460].
RREB1 is affected by methyl methanesulfonate [PMID 23649840]; panobinostat [PMID 26272509, 27188386]; paracetamol [PMID 21420995, 33387578]; titanium dioxide [PMID 34973136]; trichostatin A [PMID 26272509, 27188386, 28542535]; valproic acid [PMID 23179753, 24383497, 24935251, 26272509, 27188386, 28001369 and 1 more]; vorinostat [PMID 27188386].
RREB1 is in a complex with G3BP1.